Ebi3+Il12a
Organism: Mus musculus

Receptors in cell-cell communication lists:
- Il12rb2+Il6st: listed by LIANA mouse consensus